# (-)-Sparticarpin
KEGG compound C10531

Properties
- Formula: C17H16O5
- Exact mass: 300.0998
- Mol weight: 300.30

Classification
- Lipids > PK  Polyketides > PK12 Flavonoids > PK1207 Pterocarpans
- Phytochemical compounds > Flavonoids > Isoflavonoids > Pterocarpans

Cross-references
- CAS: 73793-85-8
- PubChem: 12714
- LIPIDMAPS: LMPK12070062
- KNApSAcK: C00002574
- NIKKAJI: J2.770.152C
